# 4-ethylguaiacol:NAD+ 7-oxidoreductase
KEGG reaction R13707

Equation:
4-Ethylguaiacol + NAD+ <=> 4-Vinylguaiacol + NADH + H+
